ZDB-PUB-180831-4 ras-dva in regeneration
GO-CAM causal activity model. Organism: Danio rerio.

Activities:
1. activity of rasd3 [mutant phenotype: PMID 30158598]
   is causally upstream of or within fin regeneration [mutant phenotype: PMID 30158598]
2. activity of rasd4 [mutant phenotype: PMID 30158598]
   is causally upstream of or within fin regeneration [mutant phenotype: PMID 30158598]

Gene products: rasd3, rasd4